Increased, Sterol Regulatory Element Binding Protein 2 (SREBP2) protein expression leads to Increased, protein expression of proprotein convertase subtilisin/kexin type 9 (PCSK9)
Key event relationship 3388, AOP-Wiki
Upstream event: Increased, Sterol Regulatory Element Binding Protein 2 (SREBP2) protein expression
Downstream event: Increased, protein expression of proprotein convertase subtilisin/kexin type 9 (PCSK9)

Taxa (evidence): mammals (high)
Life stages: All life stages (moderate)
Sex: Unspecific (high)

Part of:
- Activation, Pregnane-X receptor, NR1I2 leads to increased plasma low-density lipoprotein (LDL) cholesterol via increased PCSK9 protein expression (AOP 548)

Description:
Sterol Regulatory Element Binding Transcription Protein 2 (SREBP2) is synthesized as an inactive precursor protein, with inactive form located in the endoplasmic reticulum membrane (Horton et al. 2002). SREBP2 has an important role in lipid uptake regulation. At low cholesterol levels, insulin-induced gene 1 (INSIG1) has lower binding affinity for SREBP cleavage-activating protein (SCAP), allowing free SCAP to bind to Coat Protein Complex II (COPII; Ouyang et al. 2020). The SCAP-COPII complex enables Sterol Regulatory Element Binding Proteins (SREBPs) to move through the endoplasmic reticulum to the Golgi, where membrane-bound transcription factor site-1-protease (S1P) and site-2-protease (S2P) enable proteolytic processing that allows SREBPs to enter the nucleus (Yabe et al. 2002; Yang et al. 2002). In the nucleus, SREBP regulate transcription rates, increasing protein expression of proprotein convertase subtilisin/kexin type 9 (PCSK9; Lambert et al. 2006; Seidah et al. 2014). Proprotein convertase subtilisin/kexin type 9 is also referred to as Neural Apoptosis-Regulated Convertase-1 (NARC-1; Horton et al. 2003; Benjannet et al. 2004).

Evidence collection:
This Key Event Relationship was developed as part of an Environmental Protection Agency effort to represent putative AOPs from peer-reviewed literature which were heretofore unrepresented in the AOP-Wiki. Itkonen et al. (2023) focused on identifying Adverse Outcome Pathways that linked PXR activation to increased level of plasma low-density lipoprotein (LDL) cholesterol through review of existing literature, and provided initial network analysis.
Cited empirical studies are focused on increased SREBP2 expression and resulting increased proprotein convertase subtilisin/kexin type 9 protein in mammals, in support of development of AOP 548 for Itkonen et al. (2023) content.
Authors of KER 3388 did a further evaluation of published peer-reviewed literature to provide additional evidence in support of the key event relationship.

Biological plausibility:
Sterol Regulatory Element Binding Protein-2 (SREBP2) and proprotein convertase subtilisin/kexin type 9 (PCSK9) have been studied in a variety of gene-knockout, gene transfection, and diet studies designed to disrupt maintenance of lipid homeostasis in laboratory mammals. Evidence from gene expression and protein expression studies show a consistent response in increase of SREBP2 activity leading to an increase in proprotein convertase subtilisin/kexin type 9 (PCSK9). In addition, study of cholesterol and lipid levels, as well as binding/activation of SREBP by SREBP cleavage-activating protein (SCAP), help to understand the mechanism for regulation of cholesterol uptake in this key event relationship.

Empirical evidence:
Species | Duration | Dose | Increased SREBP2 activity? | Increased PCSK9/NARC-1? | Summary | Citation
Mouse (Mus musculus) | 12-16 weeks | Transgenic mice that overexpress SREBP2. | yes | yes | Transgenic mice that overexpress SREBP2 compared to wild-type mice led to statistically significant increased gene expression of NARC-1 in transgenic mice versus wild-type mice. | Horton et al. (2003)
Mouse (Mus musculus) | 10 weeks | Transgenic mice that overexpress SREBP2. | yes | yes | Transgenic mice that overexpress SREBP2 compared to wild-type mice led to statistically increased gene expression of PCSK9 in transgeneic mice versus wild-type mice. | Maxwell et al. (2003)
Human (Homo sapiens) | 24 hours | Transgenic, gene knock-out, 1 uM lovastatin, 50 uM sodium mevalonate in HepG2 cells. | yes | yes | A combination of inhibitor, gene transfection and gene knock-out studies in human (HepG2) cells showed increased SREBP2 protein expression led to increased PCSK9 expression per immunoblot, and increased SREBP2 gene expression led to increased PCSK9 gene expression per rt-PCR. | Jeong et al. (2008)
Mouse (Mus musculus) | 16 weeks | 60% calories from fat (High fat diet) for 15 weeks, 50 mg/kg pregnenolone-16α-carbonitrile. | yes | yes | 6 week old C57BL/6 N mice had statistically significant increase in SREBP2 gene and protein expression leading to statistically significant protein expression of PCSK9. | Karpale et al. (2021)

Taxonomic applicability:
Life Stage: All life stages.
Sex: Applies to both males and females.
Taxonomic: Primarily studied in humans and laboratory rodents.

References:
Benjannet, S., Rhainds, D., Essalmani, R., Mayne, J., Wickham, L., Jin, W., Asselin, M.-C., Hemelin, J., Varret, M., Allrd, D., Trillard, M., Abifadel, M., Tebon, T., Attie, A.D., Rader, D.J., Boileau, C., Brissette, L., Chretien, M., Prat, A., and Seidah, N.G. 2004. NARC-1/PCSK9 and its natural mutants: Zymogen cleavage and effects on the low density lipoprotein (LDL) receptor and LDL cholesterol. The Journal of Biological Chemistry. 279(47): 48865–48875.
Horton, J.D., Goldstein, J.L., and Brown, M.S. 2002. SREBPs: activators of the complete program of cholesterol and fatty acid synthesis in the liver. Journal of Clinical Investigation 109: 1125–1131.
Horton, J.D., Shah, N.A., Warrington, J.A., Anderson, N.N., Park, S.W., Brown, M.S., and Goldstein, J.L. 2003. Combined analysis of oligonucleotide microarray data from transgenic and knockout mice identifies direct SREBP target genes. Proceedings of the National Academy of Sciences 100(21): 12027–
12032.
Itkonen, A., Hakkola, J., and Rysa, J. 2023. Adverse outcome pathway for pregnane X receptor‑induced hypercholesterolemia. Archives of Toxicology 97: 2861–2877.
Jeong, H.J., Lee, H.-S., Kim, K.-S., Kim, Y.-K., Yoon, D. and Park, S.W. 2008. Sterol-dependent regulation of proprotein convertase subtilisin/kexin type 9 expression by sterol-regulatory element binding protein-2. Journal of Lipid Research 49: 399-409.
Karpale, M. Karajamaki, A.J., Kummu, O., Gylling, H., Hyotylainen, T., Oresic, M., Tolonen, A., Hautajarvi, H., Savolainen, M.J., Ala-Korpela, M., Hukkanen, J., and Hakkola, J. 2021. Activation of pregnane X receptor induces atherogenic lipids and PCSK9 by a SREBP2-mediated mechanism. British Journal of Pharmacology 178: 2461–2481.
Lambert, G., Jarnoux, A.-J., Pineau, T., Pape, O., Chetiveaux, M., Laboisse, C., Krempf, M., and Costet, P. 2006. Fasting induces hyperlipidemia in mice overexpressing Proprotein Convertase Subtilisin Kexin Type 9: Lack of modulation of very-low-density lipoprotein hepatic output by the low-density lipoprotein receptor. Endocrinology 147(10): 4985–4995..
Maxwell, K.N., Soccio, R.E., Duncan, E.M., Sehayek, E., and Breslow, J.L. 2003. Novel putative SREBP and LXR target genes identified by microarray analysis in liver of cholesterol-fed mice. Journal of Lipid Research 44: 2109-2119.
Ouyang, S., Mo, Z., Sun, S., Yin, K., and Lv, Y. 2020. Emerging role of Insig-1 in lipid metabolism and lipid disorders. Clinica Chimica Acta 508: 206–212.
Poirier, S., Mayer, G., Benjannet, S., Bergeron, E., Marcinkiewicz, J., Nassoury, N., Mayer, H., Nimpf, J., Prat, A., and Seidah, N.G. 2008. The Proprotein Convertase PCSK9 induces the degradation of Low Density Lipoprotein Receptor (LDLR) and Its closest family members VLDLR and ApoER2. The Journal of Biological Chemistry 283(4): 2363-2372.
Seidah, N.G., Awan, Z., Chretien, M., and Mbikay, M. 2014. PCSK9: A key modulator of cardiovascular health. Circulation Research 114(6): 1022-1036.
Yabe, D., Brown, M.S., and Goldstein, J.L. 2002. Insig-2, a second endoplasmic reticulum protein that binds SCAP and blocks export of sterol regulatory element-binding proteins. Proceedings of the National Academy of Sciences 99(20): 12753–12758.
Yang, T., Espenshade, P.J., Wright, M.E., Yabe, D., Gong, Y., Aebersold, R., Goldstein, J.L., and Brown, M.S. 2002. Crucial step in cholesterol homeostasis: sterols promote binding of SCAP to INSIG-1, a membrane protein that facilitates retention of SREBPs in ER. Cell 110: 489–500.
NOTE: Italics indicate edits from John Frisch November 2024.